MNXR130247: alcohol dehydrogenase

Reaction: Unknown (MNXM1104963) + NADPH (MNXM738702) = tert-butanol (MNXM22008) + NADP(+) (MNXM5)
Not balanced or not checked.
Compounds:
- Unknown (MNXM1104963; sabiorkM:7)
- NADPH (MNXM738702; chebi:57783), C21H26N7O17P3, charge -4, SMILES NC(=O)C1=CN([C@@H]2O[C@H](COP(=O)([O-])OP(=O)([O-])OC[C@H]3O[C@@H](N4C=NC5=C4N=CN=C5N)[C@H](OP(=O)([O-])[O-])[C@@H]3O)[C@@H](O)[C@H]2O)C=CC1
- tert-butanol (MNXM22008; chebi:45895), C4H10O, charge 0, SMILES CC(C)(C)O
- NADP(+) (MNXM5; chebi:58349), C21H25N7O17P3, charge -3, SMILES NC(=O)C1=CC=C[N+]([C@@H]2O[C@H](COP(=O)([O-])OP(=O)([O-])OC[C@H]3O[C@@H](N4C=NC5=C4N=CN=C5N)[C@H](OP(=O)([O-])[O-])[C@@H]3O)[C@@H](O)[C@H]2O)=C1
EC numbers: 1.1.1.1 (alcohol dehydrogenase)

The same reaction in each source database:
- SABIO-RK 11094: NADP+ + t-Butanol = Unknown + H+ + NADPH
